A pathway in Homo sapiens.

Interactions (the order is not curated; it follows the arrows of the diagram):
1. KE2146: Activation of mitogen-activated protein kinase kinase, extracellular signal-regulated kinase 1/2 leads to KE1339: Increase, intracellular calcium
2. KE1339: Increase, intracellular calcium -- [Calcium regulation in cardiac cells]
3. KE1339: Increase, intracellular calcium leads to KE177: Increase, Mitochondrial dysfunction
4. KE1339: Increase, intracellular calcium leads to KE1262: Apoptosis
5. KE177: Increase, Mitochondrial dysfunction -- [Electron transport chain: OXPHOS system in mitochondria]
6. KE177: Increase, Mitochondrial dysfunction -- [Mitochondrial complex I assembly model OXPHOS system]
7. KE177: Increase, Mitochondrial dysfunction -- [Mitochondrial beta-oxidation]
8. KE177: Increase, Mitochondrial dysfunction -- [Mitochondrial carrier deficiency associated with shuttle disturbances]
9. KE177: Increase, Mitochondrial dysfunction -- [Oxidative phosphorylation]
10. KE177: Increase, Mitochondrial dysfunction -- [TCA cycle (aka Krebs or citric acid cycle)]
11. KE177: Increase, Mitochondrial dysfunction leads to KE1115: Increase, Reactive oxygen species
12. KE1115: Increase, Reactive oxygen species -- [Oxidative stress response]
13. KE1115: Increase, Reactive oxygen species -- [Molecular pathway for oxidative stress]
14. KE1115: Increase, Reactive oxygen species leads to KE1262: Apoptosis
15. KE1262: Apoptosis -- [Apoptosis modulation and signaling]
16. KE1262: Apoptosis -- [Apoptosis]
17. KE1262: Apoptosis leads to KE352: N/A, Neurodegeneration
18. KE352: N/A, Neurodegeneration -- [Involvement of δ-secretase in neurodegenerative diseases]
19. KE352: N/A, Neurodegeneration leads to KE341: Impairment, Learning and memory

Pathway name: Activation of MEK-ERK1/2 leads to deficits in learning and cognition via ROS and apoptosis
Homo sapiens pathway, WikiPathways WP5718
Classified as: brain disease pathway; astrocyte

Molecular Adverse Outcome Pathway for AOP 500, "Activation of MEK-ERK1/2 leads to deficits in learning and cognition via ROS and apoptosis". Key Event nodes and the relationships between them are from AOP-Wiki RDF 97191db (2026-08-01); the green pathway nodes are the molecular pathways mapped to each Key Event and approved in the molAOP Builder (snapshot 2026-08-13).

Linked pathways: Mitochondrial beta-oxidation; Mitochondrial carrier deficiency associated with shuttle disturbances; Calcium regulation in cardiac cells; Involvement of δ-secretase in neurodegenerative diseases; Mitochondrial complex I assembly model OXPHOS system; Apoptosis; Oxidative stress response; TCA cycle (aka Krebs or citric acid cycle); Apoptosis modulation and signaling; Electron transport chain: OXPHOS system in mitochondria; Oxidative phosphorylation; Molecular pathway for oxidative stress
Notes on components:
- [Mitochondrial beta-oxidation]: molAOP Builder mapping: medium confidence, undefined connection; assessment relationship=None, basis=None, specificity=None, coverage=None; approved 2026-05-11T18:35:50.387531
- [Mitochondrial carrier deficiency associated with shuttle disturbances]: molAOP Builder mapping: medium confidence, causative connection; assessment relationship=None, basis=None, specificity=None, coverage=None; approved 2026-03-01T12:25:08.715823
- [Calcium regulation in cardiac cells]: molAOP Builder mapping: high confidence, other connection; assessment relationship=bidirectional, basis=likely, specificity=includes, coverage=keysteps; approved 2026-08-11T12:15:13.496068
- [Involvement of δ-secretase in neurodegenerative diseases]: molAOP Builder mapping: medium confidence, other connection; assessment relationship=bidirectional, basis=known, specificity=includes, coverage=minor; approved 2026-08-11T12:42:38.002069
- [Mitochondrial complex I assembly model OXPHOS system]: molAOP Builder mapping: high confidence, responsive connection; assessment relationship=None, basis=None, specificity=None, coverage=None; approved 2026-07-29T17:45:03.200664
- [Apoptosis]: molAOP Builder mapping: high confidence, causative connection; assessment relationship=None, basis=None, specificity=None, coverage=None; approved 2026-04-12T21:38:43.255042
- [Oxidative stress response]: molAOP Builder mapping: high confidence, responsive connection; assessment relationship=responsive, basis=known, specificity=includes, coverage=keysteps; approved 2026-07-29T16:51:24.933445
- [TCA cycle (aka Krebs or citric acid cycle)]: molAOP Builder mapping: medium confidence, undefined connection; assessment relationship=None, basis=None, specificity=None, coverage=None; approved 2026-05-11T18:32:08.534730
- [Apoptosis modulation and signaling]: molAOP Builder mapping: high confidence, responsive connection; assessment relationship=responsive, basis=known, specificity=includes, coverage=keysteps; approved 2026-07-29T16:49:46.805026
- [Electron transport chain: OXPHOS system in mitochondria]: molAOP Builder mapping: high confidence, other connection; assessment relationship=bidirectional, basis=known, specificity=includes, coverage=keysteps; approved 2026-07-29T16:51:24.932272
- [Oxidative phosphorylation]: molAOP Builder mapping: high confidence, other connection; assessment relationship=None, basis=None, specificity=None, coverage=None; approved 2026-07-23T09:05:45.158003
- [Molecular pathway for oxidative stress]: molAOP Builder mapping: high confidence, responsive connection; assessment relationship=None, basis=None, specificity=None, coverage=None; approved 2026-03-03T08:48:46.883531
References:
- Martens M et al. (2022) Providing Adverse Outcome Pathways from the AOP-Wiki in a Semantic Web Format to Increase Usability and Accessibility of the Content Appl In Vitro Toxicol. PMID 35388368
- Martens M et al. (2018) Introducing WikiPathways as a Data-Source to Support Adverse Outcome Pathways for Regulatory Risk Assessment of Chemicals and Nanomaterials Front Genet. PMID 30622555